SynGO synapse annotation of Clstn3
Organism: Mus musculus
Type: Gene Ontology causal activity model
Rationale: Fig.1: "CST-3 Induces Presynaptic Differentiation in Heterologous Synapse-formation Assays" - "To determine the synaptic function(s) of CST-3, we first examined whether all three CSTs trigger presynaptic differentiation in heterologous synapse-formation assays using HEK293T cells expressing each CST protein. ... CST-3, but not CST-1 or CST-2, strongly induced synapsin clustering (Figures 1A and 1B)." - "CST-3 induced the synaptic clustering of both the excitatory presynaptic marker VGLUT1 (vesicular glutamate transport 1) and the inhibitory presynaptic marker GAD67 (glutamic acid decarboxylase, 67 kDa), but not the excitatory postsynaptic marker PSD-95 (postsynaptic density, 95 kDa) (Figures 1A and 1B). These results suggest that CST-3 is a novel postsynaptogenic factor that induces presynaptic differentiation." Fig.4: "Knockdown of All Three CSTs, but Not Individual CST Isoform Alone, Reduces Synapse Density and Soma Size in Cultured Neurons" - "We next investigated whether the single KD of CST-1, CST-2, or CST-3 altered the synapse number in cultured mouse hippocampal neurons...We observed that single KD of each CST did not alter synapse density, synapse size, synapse strength or soma size (Figures S2B-S2E)...Using the CST-TKD vector, which successfully suppressed the mRNA levels of all three CSTs (Figure 4C), we examined whether CSTs are functionally redundant and essential for synapse maintenance in cultured hippocampal neurons (Figures 4 and S3). Strikingly, CST-TKD significantly decreased the number of inhibitory synapses, assessed using inhibitory synaptic markers (GAD67 and gephyrin) (Figures 4D, 4E and S3). CST-TKD also significantly reduced the number of excitatory presynaptic puncta (labeled by VGLUT1), but not excitatory postsynaptic puncta (labeled by Homer1) (Figures 4D, 4E and S3)." Fig.5: "CST Knockdown Impairs Inhibitory, but Not Excitatory, Synaptic Transmission In Vivo" - " Strikingly, measurements of miniature excitatory postsynaptic currents (mEPSCs) showed that CST-TKD did not alter excitatory synaptic transmission (Figures S5C and S5E-S5F). In contrast, CST-TKD caused a significant decrease in the frequency, but not the amplitude, of miniature inhibitory postsynaptic currents (mIPSCs) (Figures S5D and S5G-S5H). These results suggest that, although CSTs are required for the maintenance of both excitatory and inhibitory synapses, these molecules are predominantly involved in regulating inhibitory synaptic functions." Fig.6: "Nrxs Are Functional Receptors For CST-3 To Promote Presynaptic Development" - " We asked whether Nrxs are required for the synaptogenic activities of CST-3. We infected cultured neurons with lentiviruses expressing either an empty shRNA vector (Control) or a triple KD shRNA construct for Nrxs (Nrx-TKD). Subsequently, we performed heterologous synapse-formation assays using infected neurons and HEK293T cells expressing CST-3, neuroligin-1 (NL1; positive control) or Slitrk1 (negative control) (Figures 6G and 6H). Upon Nrx-TKD, we observed the absence of CST-3 induced synapsin clustering on contacting axons of co-cultured hippocampal neurons. " Notes: - Calcystenin-3 is a postsynaptic protein (see PMID:12498782) that in this paper is shown to indirectly interact with presynaptic neurexin (Fig.7) to induce presynaptic differentiation (Fig.6).. Experimental description: - "were performed using E18-derived mouse hippocampal cultured neurons and confocal microscopy as previously described (Ko et al., 2009b)." - "HA-CSTs encode full-length mouse CSTs containing an inserted HA-epitope. "
Gene products: Clstn3

Annotated activities:
1. activity of Clstn3 [PMID 24613359]
   part of: regulation of presynapse assembly (occurs in GABA-ergic synapse (part of hippocampal formation)) [PMID 24613359]
2. activity of Clstn3 [PMID 24613359]
   part of: regulation of presynapse assembly (occurs in GABA-ergic synapse (part of neocortex)) [PMID 24613359]
3. activity of Clstn3 [PMID 24613359]
   part of: regulation of presynapse assembly (occurs in glutamatergic synapse (part of hippocampal formation)) [PMID 24613359]